Caption: These effects and their significance in RCC are discussed in detail in the text.CRA: Cis-retinoic acid; EMT: Epithelial-to-mesenchymal transition; PFS: Progression-free survival; RCC: Renal cell carcinoma; TSA: Trichostatin A.
Paper: Histone modifications: implications in renal cell carcinoma. Swathi Ramakrishnan, et al. Epigenomics. ;5(4):10.2217/epi.13.40. PMC3872784, Figure 1
Pathway figure: Histone modifications: implications in renal cell carcinoma
